Reaction: UDP-alpha-D-galactose (MNXM1104754) + alpha-D-glucose 1-phosphate (MNXM1364214) = UDP-alpha-D-glucose (MNXM1364019) + alpha-D-galactose 1-phosphate (MNXM1364213)
Mass and charge balanced.
Compounds:
- UDP-alpha-D-galactose (MNXM1104754; chebi:66914), C15H22N2O17P2, charge -2, SMILES O=C1C=CN([C@@H]2O[C@H](COP(=O)([O-])OP(=O)([O-])O[C@H]3O[C@H](CO)[C@H](O)[C@H](O)[C@H]3O)[C@@H](O)[C@H]2O)C(=O)N1
- alpha-D-glucose 1-phosphate (MNXM1364214; chebi:58601), C6H11O9P, charge -2, SMILES O=P([O-])([O-])O[C@H]1O[C@H](CO)[C@@H](O)[C@H](O)[C@H]1O
- UDP-alpha-D-glucose (MNXM1364019; chebi:58885), C15H22N2O17P2, charge -2, SMILES O=C1C=CN([C@@H]2O[C@H](COP(=O)([O-])OP(=O)([O-])O[C@H]3O[C@H](CO)[C@@H](O)[C@H](O)[C@H]3O)[C@@H](O)[C@H]2O)C(=O)N1
- alpha-D-galactose 1-phosphate (MNXM1364213; chebi:58336), C6H11O9P, charge -2, SMILES O=P([O-])([O-])O[C@H]1O[C@H](CO)[C@H](O)[C@H](O)[C@H]1O

The same reaction in each source database:
- KEGG: UDP-glucose + alpha-D-Galactose 1-phosphate <=> D-Glucose 1-phosphate + UDP-alpha-D-galactose
- MetaCyc: UDP-alpha-D-glucose + alpha-D-galactose 1-phosphate <=> UDP-alpha-D-galactose + alpha-D-glucopyranose 1-phosphate
- Rhea: alpha-D-galactose 1-phosphate + UDP-alpha-D-glucose = alpha-D-glucose 1-phosphate + UDP-alpha-D-galactose
- SABIO-RK: UDP-D-glucose + alpha-D-Galactose 1-phosphate = UDP-D-galactose + alpha-D-Glucose 1-phosphate
- ModelSEED: UDP-glucose + D-Galactose 1-phosphate = UDP-galactose + Glucose-1-phosphate
- ModelSEED: D-Galactose 1-phosphate + UDP-GLUCOSE = UDP-galactose + Glucose-1-phosphate
- ModelSEED: UDP-glucose + D-Galactose 1-phosphate = Glucose-1-phosphate + UDP-D-galactopyranose

Names: UDP-glucose:alpha-D-galactose-1-phosphate uridylyltransferase; R00955; UDP-glucose-hexose-1-phosphate uridylyltransferase; UDPglucose--hexose-1-phosphate uridylyltransferase; UDPglucose:alpha-D-galactose-1-phosphate uridylyltransferase; hexose 1-phosphate uridyltransferase; hexose-1-phosphate uridylyltransferase; uridyl transferase; uridyltransferase; GALACTURIDYLYLTRANS-RXN.c; Hexose-1-phosphate uridylyltransferase; UDP-glucose--hexose-1-phosphate uridylyltransferase; Uridyl transferase; Uridylyl removing enzyme; GALACTURIDYLYLTRANS-RXN.d; GALACTURIDYLYLTRANS-RXN.c.araexp.CPD-12575
EC numbers: 2.7.7.12 (UDP-glucose--hexose-1-phosphate uridylyltransferase)
Source identifiers: KEGG R00955, MetaCyc GALACTURIDYLYLTRANS-RXN, Rhea 13989, SABIO-RK 8526, ModelSEED rxn00701, ModelSEED rxn19753, ModelSEED rxn27869, ModelSEED rxn37681
MetaNetX MNXR152269
